Curated chemical-gene interactions, Comparative Toxicogenomics Database
Organism: Rattus norvegicus

Effects on cell and tissue processes:
- the compound inhibits the reaction [Triiodothyronine results in increased positive regulation of thyroid hormone mediated signaling pathway], in Pituitary Gland, Cell Line (PMID 30818834)

Compound: kresoxim-methyl (MeSH C469328)
